Reaction class: N1x-N1y:*-O2a:C8y+C8y-C8y+C8y
KEGG reaction class RC03556 (atom-type changes at the reaction centre, the different atoms and the matched atoms)
